# centrin-1
KEGG ortholog K16465
Symbol: CETN1

Functional classification:
* KEGG Orthology (KO) > Brite Hierarchies > Protein families: genetic information processing > Chromosome and associated proteins
* KEGG Orthology (KO) > Brite Hierarchies > Protein families: signaling and cellular processes > Cilium and associated proteins
* Chromosome and associated proteins > Eukaryotic type > Centrosome formation proteins > Centriole proteins
* Cilium and associated proteins > Motile cilia and associated proteins > Dynein arm

Genes in model organisms:
* Homo sapiens (human): CETN1
* Mus musculus (house mouse): Cetn1
* Drosophila melanogaster (fruit fly): CG17493, CG31802
* Rattus norvegicus (rat): Cetn1

References:
* Lutz W et al. Phosphorylation of centrin during the cell cycle and its role in centriole separation preceding centrosome duplication. J Biol Chem 276:20774-80 (2001) doi:10.1074/jbc.M101324200
